Kinetic measurements of one enzymatic reaction
Homo sapiens: glucuronosyltransferase (EC 2.4.1.17), UGT2B7 (P16662). Source: Human uridine diphosphate-glucuronosyltransferase UGT2B7 conjugates mineralocorticoid and glucocorticoid metabolites (PMID 12746330).
  forward direction; rate law Michaelis-Menten; recombinant; pH 7.5, 37 °C; Vmax/Km(3alpha,5beta-Tetrahydroaldosterone) 0.0003533 ± 5.833e-05 l g^-1 s^-1, concentration(UDPglucuronate) 0.0005 M, Km(3alpha,5beta-Tetrahydroaldosterone) 4.7e-06 ± 1e-06 M, Vmax 1.667e-09 ± 2.333e-10 mol s^-1 g^-1, concentration(3alpha,5beta-Tetrahydroaldosterone) 1e-07 to 0.0005 M
  forward direction; rate law Michaelis-Menten; recombinant; pH 7.5, 37 °C; Vmax/Km(3alpha,5beta-Tetrahydroaldosterone) 0.000245 ± 3.667e-05 l g^-1 s^-1, Km(3alpha,5beta-Tetrahydroaldosterone) 1.97e-06 ± 1.6e-07 M, Vmax 4.833e-10 ± 6.333e-11 mol s^-1 g^-1, concentration(UDPglucuronate) 0.0005 M, concentration(3alpha,5beta-Tetrahydroaldosterone) 1e-07 to 0.0005 M
Macaca fascicularis: glucuronosyltransferase (EC 2.4.1.17), UGT2B18 (O97951). Source: Human uridine diphosphate-glucuronosyltransferase UGT2B7 conjugates mineralocorticoid and glucocorticoid metabolites (PMID 12746330).
  forward direction; rate law Michaelis-Menten; recombinant; pH 7.5, 37 °C; concentration(3alpha,5beta-Tetrahydroaldosterone) 1e-07 to 0.0005 M, Vmax/Km(3alpha,5beta-Tetrahydroaldosterone) 6.167e-05 ± 8.333e-06 l g^-1 s^-1, Km(3alpha,5beta-Tetrahydroaldosterone) 7.8e-06 ± 6e-07 M, concentration(UDPglucuronate) 0.0005 M, Vmax 4.767e-10 ± 2.833e-11 mol s^-1 g^-1

Reaction: UDPglucuronate + 3alpha,5beta-Tetrahydroaldosterone <-> UDP + 3alpha,5beta-Tetrahydroaldosterone beta-D-glucuronide (SABIO-RK)
MetaNetX Reaction: MNXR130610